Oxidative phosphorylation in Corynebacterium glutamicum (strain ATCC 13032 / DSM 20300 / JCM 1318 / BCRC 11384 / CCUG 27702 / LMG 3730 / NBRC 12168 / NCIMB 10025 / NRRL B-2784 / 534)

Class: Energy metabolism

Member: Cytochrome c oxidase subunit 1, gene ctaD (Cgl2523), UniProt Q79VD7, EC 7.1.1.9
  4 Fe(II)-[cytochrome c] + O2 + 8 H(+)(in) = 4 Fe(III)-[cytochrome c] + 2 H2O + 4 H(+)(out) [RHEA:11436]
  Cofactors: Cu(2+), heme
  Location: Cell membrane; Multi-pass membrane protein
  Function: Cytochrome c oxidase is the component of the respiratory chain that catalyzes the reduction of oxygen to water. Subunits 1-3 form the functional core of the enzyme complex. CO I is the catalytic subunit of the enzyme. Electrons originating in cytochrome c are transferred via the copper A center of subunit 2 and heme A of subunit 1 to the bimetallic center formed by heme A3 and copper B (By similarity).
